Organism: Homo sapiens

Receptors in cell-cell communication lists:
- CFTR (Cystic fibrosis transmembrane conductance regulator): listed by NicheNet v1; predicted
- FAS (Tumor necrosis factor receptor superfamily member 6): listed by NicheNet v1; predicted
- GPC3 (Glypican-3): listed by ConnectomeDB2025; PMID 33420124
- GRID2 (Glutamate receptor ionotropic, delta-2): listed by NicheNet v1; predicted
- MCHR1 (Melanin-concentrating hormone receptor 1): listed by NicheNet v1; predicted

Ligand: FAT1
Protein name: Protocadherin Fat 1